MTF2 (SGD:S000002202)
GO-CAM causal activity model. Organism: Saccharomyces cerevisiae S288C.

Annotated activities:
- MTF2 has RNA binding [PMID 8413192]
- MTF2 acts in mRNA processing [PMID 8413192]
- MTF2 acts in mitochondrial translation [PMID 12637560]
Other statements:
- MTF2 (located in mitochondrion) [PMID 24769239]